Regulon: NtrC regulon
Organism: Alteromonadales bacterium TW-7
Source: RegPrecise 3
Regulator type: Transcription factor
Regulation mode: activator (repressor)
Size: 5 genes in 3 operons
Method: comparative genomics reconstruction; positions are relative to the first gene's start codon
Biological process: Nitrogen assimilation
Effector: Phosphorylated NtrB, signal histidine kinase
Regulator family: Fis
Regulator locus tag: ATW7_15221
Regulog: NtrC - Alteromonadales

Regulated operons:
- glnK-amtB. Site: CGCACCTAAATGGTGCG at -141 (score 5.6). Genes: glnK (ATW7_10498): Nitrogen regulatory protein P-II; amtB (ATW7_10493): Ammonium transporter.
- glnA. Site: CGCACCATATTGGTGCT at -151 (score 5.6). Genes: glnA (ATW7_15206): Glutamine synthetase type I (EC 6.3.1.2).
- ntrB-ntrC. Site: CGCACTAAAATGGTGCA at -20 (score 5.6). Genes: ntrB (ATW7_15216): Nitrogen regulation protein NR(II) (EC 2.7.3.-); ntrC (ATW7_15221): Nitrogen regulation protein NR(I), Fis family.
